mmu-miR-3088-3p
Mus musculus, miRTarBase

Content: experimentally tested microRNA to target interactions; genes are those of the organism named

Weak evidence from HITS-CLIP, PMID 19536157 (1):
- Tmppe (transmembrane protein with metallophosphoesterase domain)

Weak evidence from HITS-CLIP, PMID 21258322 (1):
Vwa7

Weak evidence from HITS-CLIP, PMID 23142080 (3):
Sgk3 Scoc Wdr26

Weak evidence from HITS-CLIP, PMID 23597149 (1):
Mup18

Weak evidence from HITS-CLIP, PMID 25083871 (3):
- 4933427D06Rik (RIKEN cDNA 4933427D06 gene)
- Arl5a (ADP-ribosylation factor-like 5A)
- Egfr (epidermal growth factor receptor)
